Pathway: UMP biosynthesis via de novo pathway
Organism: Sorangium cellulosum (strain So ce56) (Polyangium cellulosum (strain So ce56))

Class: Pyrimidine metabolism

Sub-pathway: (S)-dihydroorotate from bicarbonate
Step 2 of 3: Aspartate carbamoyltransferase catalytic subunit, gene pyrB (sce3822), UniProt A9GWW0, EC 2.1.3.2
  carbamoyl phosphate + L-aspartate = N-carbamoyl-L-aspartate + phosphate + H(+) [RHEA:20013]
  Evidence for the pathway: by sequence model

Sub-pathway: UMP from orotate
Step 1 of 2: Orotate phosphoribosyltransferase, gene pyrE (sce0446), UniProt A9GUD3, EC 2.4.2.10
  orotidine 5'-phosphate + diphosphate = orotate + 5-phospho-alpha-D-ribose 1-diphosphate [RHEA:10380]
  Cofactors: Mg(2+)
  Evidence for the pathway: by sequence model
